marA regulon
Escherichia coli K-12 MG1655, CoryneRegNet 7

Regulator gene: b1531, DNA-binding transcriptional dual regulator MarA

Activated targets (36):
- xseA (b2509), exodeoxyribonuclease VII subunit XseA: site TTTTGCAAAAAATGC, experimental (RegulonDB)
Operon starting at b3195
  - mlaC (b3192), intermembrane phospholipid transport system - periplasmic binding protein: experimental (RegulonDB)
  - mlaB (b3191), intermembrane phospholipid transport system protein MlaB: experimental (RegulonDB)
  - mlaD (b3193), intermembrane phospholipid transport system, substrate binding protein MlaD: experimental (RegulonDB)
  - mlaE (b3194), intermembrane phospholipid transport system, integral membrane subunit MlaE: experimental (RegulonDB)
  - mlaF (b3195), intermembrane phospholipid transport system, ATP binding subunit MlaF: site GTTAGCGAAAGCTGG, experimental (RegulonDB)
Operon starting at b1530
  - marR (b1530), DNA-binding transcriptional repressor MarR: site ATTTAGCAAAACGTGGCATC, experimental (RegulonDB)
  - marB (b1532), multiple antibiotic resistance protein MarB: experimental (RegulonDB)
  - marA (b1531), DNA-binding transcriptional dual regulator MarA: experimental (RegulonDB)
- zwf (b1852), NADP(+)-dependent glucose-6-phosphate dehydrogenase: site CTTATCCACCCGTGCGATTA, experimental (RegulonDB)
Operon starting at b0950
  - pqiB (b0951), intermembrane transport protein PqiB: experimental (RegulonDB)
  - pqiC (b0952), intermembrane transport lipoprotein PqiC: experimental (RegulonDB)
  - pqiA (b0950), intermembrane transport protein PqiA: site AAAGCAGAAACTGTAAAACG, experimental (RegulonDB)
Operon starting at b3035
  - ygiC (b3038), peptide--spermidine ligase YgiC: experimental (RegulonDB)
  - ygiA (b3036): experimental (RegulonDB)
  - ygiB (b3037), DUF1190 domain-containing protein YgiB: experimental (RegulonDB)
  - tolC (b3035), outer membrane channel TolC: site ATGGCACGTAACGCCAACCT, experimental (RegulonDB)
- nfo (b2159), endonuclease IV: site ATCGCATAAACCACTACATC, experimental (RegulonDB)
Operon starting at b1612
  - fumC (b1611), fumarase C: site GGTGCATTGTGTGAGTTGTA, experimental (RegulonDB)
- acnA (b1276), aconitate hydratase 1: site CTCTTTTATCAATTTGGGTT, experimental (RegulonDB)
- fpr (b3924), flavodoxin/ferredoxin-NADP(+) reductase: site AGGCTCAATCGATCAAATCA, experimental (RegulonDB)
Operon starting at b0850
  - nfsA (b0851), NADPH-dependent nitro/quinone reductase NfsA: experimental (RegulonDB)
  - rimK (b0852), ribosomal protein S6 modification protein: experimental (RegulonDB)
  - ybjC (b0850), DUF1418 domain-containing protein YbjC: site AAAGCTATAACTGTTAAACA, experimental (RegulonDB)
  - ybjN (b0853), protein YbjN: experimental (RegulonDB)
Operon starting at b0463
  - acrB (b0462), multidrug efflux pump RND permease AcrB: experimental (RegulonDB)
  - acrA (b0463), multidrug efflux pump membrane fusion lipoprotein AcrA: site ATGGCACGAAAAACCAAACA, experimental (RegulonDB)
Operon starting at b0873
  - poxB (b0871), pyruvate oxidase: site GAGGCACTAACGGTTAAATA, experimental (RegulonDB)
- aldA (b1415), aldehyde dehydrogenase A: site GTCGCTCGTTACGTTAAAAA, experimental (RegulonDB)
- putA (b1014), fused DNA-binding transcriptional repressor/proline dehydrogenase/1-pyrroline-5-carboxylate dehydrogenase PutA: experimental (RegulonDB)
- acrZ (b0762), multidrug efflux pump accessory protein AcrZ: site ACCGCACAAAAGGGGAGTGC, experimental (RegulonDB)
- yncE (b1452), PQQ-like domain-containing protein YncE: site ACGGCAAGAAATGCTCCACA, experimental (RegulonDB)
- nfsB (b0578), NAD(P)H-dependent nitroreductase NfsB: site AAGCGAGAAAAATGCGCTAT, experimental (RegulonDB)
- sodA (b3908), superoxide dismutase (Mn): site ACGGCATTGATAATCATTTT, experimental (RegulonDB)
- inaA (b2237), putative lipopolysaccharide kinase InaA: site ATCTTAATGAAACGTGTCGT, experimental (RegulonDB)
- decR (b0447), DNA-binding transcriptional activator DecR: site GAATTTGTCATTTTGTGCCG, experimental (RegulonDB)

Repressed targets (7):
- rob (b4396), DNA-binding transcriptional dual regulator Rob: site ATAGCATTTTTTGCTGTTTT, experimental (RegulonDB)
Operon starting at b3506
  - slp (b3506), starvation lipoprotein: site AACATGACAAAAGGTGCACT, experimental (RegulonDB)
  - dctR (b3507), putative DNA-binding transcriptional regulator DctR: experimental (RegulonDB)
- purA (b4177), adenylosuccinate synthetase: site TTTGAGTGCAAAAAGTGCTG, experimental (RegulonDB)
Operon starting at b3510
  - yhiD (b3508), inner membrane protein YhiD: experimental (RegulonDB)
  - hdeA (b3510), periplasmic acid stress chaperone HdeA: site ATGTCATGTTGATGGAAAAT, experimental (RegulonDB)
  - hdeB (b3509), periplasmic acid stress chaperone HdeB: experimental (RegulonDB)
